Evidence Stacks Up that Endothelial Insulin Resistance is a Culprit in Atherosclerosis
Evidence Stacks Up that Endothelial Insulin Resistance is a Culprit in Atherosclerosis. Jenny E. Kanter, et al. Circ Res. ;113(4):10.1161/CIRCRESAHA.113.301998. PMC3841007, F1

A. Under normal conditions, insulin binds to the insulin receptor (IR) on endothelial cells and this initiates phosphorylation of insulin receptor substrate 1 and 2 (IRS) and downstream activation of PI3K, Akt and eNOS. Activation of eNOS causes increased production of NO, vasodilatation, and is believed to inhibit atherosclerosis. This pathway also results in suppression of VCAM-1 expression, a monocyte adhesion receptor known to promote atherosclerosis, and inhibition of FoxO nuclear translocation and activation of pro-atherogenic target genes. B. Endothelial insulin resistance is characterized by a reduced ability of insulin to activate the anti-atherosclerotic PI3K-Akt-eNOS pathway, mediated by increased expression of PKCβ2, Nox2 and perhaps an increased activation of insulin-IGF-1 hybrid receptors. Under these conditions, insulin signaling may be shifted to a more pro-atherogenic pathway mediated by ERK and downstream events, such as increased production of endothelin-1 (ET-1). Molecules framed by black are pro-atherogenic and molecules highlighted in white have been shown to exert anti-atherogenic effects in mouse models.

Possible Homo sapiens genes, matched automatically to the figure's text: IRS4, IRS2, FOXO1, PIK3CB, FOXO4, PIK3CA, VCAM1, FOXO3, FOXO6, PIK3R6, PIK3R5, IRS1, CYBB, PIK3R3, EDN1, MAPK1, MAPK3, NOS3, PIK3CG, AKT2, PIK3CD, PIK3R4, AKT1, AKT3
